Relations of Homo sapiens PIMREG in Comparative Toxicogenomics Database, through Pathway Commons
This database curates links between chemicals and genes. Its gene-to-gene pairs are inferred by rule, often only because both genes are linked to the same chemical, so the cited papers may not show a direct effect.

PIMREG has its expression controlled by NOG [PMID 27188386].
PIMREG has its state changed by AQP7 [PMID 11972053, 32406909]; AQP9 [PMID 11972053, 19341753, 32406909]; AS3MT [PMID 28537708, 32406909]; CTSL [PMID 23968587, 32406909]; GSTO1 [PMID 16930657, 32406909]; PNP [PMID 12928150, 19248796, 32406909]; SLCO1B1 [PMID 16479312, 32406909].
PIMREG is affected by 17beta-estradiol [PMID 19167446, 19484750]; 2,3,7,8-tetrachlorodibenzodioxine [PMID 21802500, 32109520]; Copper [PMID 20971185]; Dasatinib [PMID 20579391]; Enterolactone [PMID 19167446]; FR900359 [PMID 37730182]; N-methyl-4-phenylpyridinium [PMID 24810058]; Resveratrol [PMID 19167446, 23557933]; S-(1,2-dichlorovinyl)-L-cysteine [PMID 35811015]; Zinc deficiency [PMID 19071009]; acrolein [PMID 32699268]; acrylamide [PMID 32763439]; aflatoxin M1 [PMID 30928695]; all-trans-retinoic acid [PMID 23724009]; alpha-pinene [PMID 32699268]; arsenite(3-) [PMID 32406909]; azathioprine [PMID 22623647]; benzo[a]pyrene [PMID 20064835, 21802500]; benzo[a]pyrene diol epoxide I [PMID 20382639, 26238291]; bis(2-chloroethyl) sulfide [PMID 25102026]; bisphenol A [PMID 25181051, 29275510]; caffeine [PMID 35688186]; calcitriol [PMID 21592394]; cobalt dichloride [PMID 19376846]; copper(II) sulfate [PMID 19549813].
PIMREG is affected by coumarin [PMID 35688186]; coumestrol [PMID 19167446]; crocidolite asbestos [PMID 29523930]; cyclosporin A [PMID 21632981, 25562108]; diallyl trisulfide [PMID 34995734]; dioxygen [PMID 26516004]; dorsomorphin [PMID 27188386]; lead(0) [PMID 28903495]; leflunomide [PMID 28988120]; lipopolysaccharide [PMID 35811015]; menadione [PMID 20044591]; ozone [PMID 32699268]; palbociclib [PMID 22869556]; phenylmercury acetate [PMID 26272509, 27188386]; propanal [PMID 26079696]; sunitinib [PMID 31533062]; testosterone [PMID 21592394]; thapsigargin [PMID 22378314]; triclosan [PMID 30510588]; tunicamycin [PMID 22378314, 29453283]; valproic acid [PMID 29154799]; volatile organic compound [PMID 32699268].
PIMREG is in a complex with G3BP1.